Androstan-3alpha,17beta-diol (cpd02403) in ModelSEED biochemistry

formula C19H32O2, charge 0, mass 292.0; SMILES C[C@]12CC[C@H]3[C@@H](CCC4C[C@H](O)CC[C@@]43C)[C@@H]1CC[C@@H]2O; InChIKey CBMYJHIOYJEBSB-JBDJBKRMSA-N

Synonyms: 10,13-dimethyl-2,3,4,5,6,7,8,9,10,11,12,13,14,15,16,17- hexadecahydro-1H-cyclopenta[a]phenanthrene-3,17-diol; ANDROSTAN-3-ALPHA17-BETA-DIOL; androstane-3alpha,17beta-diol

KEGG C03852; MetaCyc ANDROSTAN-3-ALPHA17-BETA-DIOL; ChEBI 18011

Formed in:
- NADPH + H+ + Androstanolone <=> NADP + Androstan-3alpha,17beta-diol (rxn14041, EC 1.1.1.50)
Consumed in:
- NAD + Androstan-3alpha,17beta-diol <=> NADH + H+ + Androstanolone (rxn03008, EC 1.1.1.53)
- NAD + Androstan-3alpha,17beta-diol <=> NADH + H+ + 17-BETA-HYDROXYANDROSTAN-3-ONE (rxn16892, EC 1.1.1.53)